DOCK9: innate immunity interactions
Curated in InnateDB. Organism: Homo sapiens.

- DOCK9 interacts with POLR2F (transcriptional regulation; DOCK9 dna). chromatin immunoprecipitation assay, lymphocyte, Burkitt lymphoma cell line, PMID 23994473
- SMAD2 interacts with DOCK9 (physical association). anti tag coimmunoprecipitation, epithelial cell, embryonic kidney cell line, PMID 18729074; tandem affinity purification, keratinocyte, keratinocyte cell line, PMID 18729074; affinity chromatography technology, PMID 18729074
- SMAD3 interacts with DOCK9 (physical association). anti tag coimmunoprecipitation, epithelial cell, embryonic kidney cell line, PMID 18729074; tandem affinity purification, keratinocyte, keratinocyte cell line, PMID 18729074; affinity chromatography technology, PMID 18729074